PAQR3: pathway-derived functional interactions
Reactome functional interaction network. Organism: Homo sapiens.

PAQR3 is functionally linked, without direction, to [same complex, shared input] ARAF, BRAF, RAF1.